Ligand: risperidone
Type: synthetic organic, approved drug

Targets:
1. 5-HT1A receptor [Htr1a] (antagonist; pKi 6.2; rat; PMID 8997630)
2. 5-HT1A receptor [HTR1A] (antagonist; pKi 6.4-6.5; human; PMID 9760039, 8935801)
3. 5-HT1B receptor [HTR1B] (antagonist; pKi 6.6-7.3; human; PMID 8935801, 9605573, 18308814)
4. 5-HT1D receptor [HTR1D] (antagonist; pKi 7.8-8.0; human; PMID 8935801, 8967979)
5. 5-ht1e receptor [HTR1E] (antagonist; pKi 5.9; human; PMID 8935801)
6. 5-HT1F receptor [HTR1F] (antagonist; pKi 5.9; human; PMID 8935801)
7. 5-HT2A receptor [Htr2a] (antagonist; pKi 8.5; rat; PMID 9655845)
8. 5-HT2A receptor [HTR2A] (antagonist, inverse agonist; pKi 9.3-10.0; human; PMID 8935801, 12629531, 12176106)
9. 5-HT2C receptor [HTR2C] (antagonist, inverse agonist; pKi 7.5-7.6; human; PMID 12629531, 10991983)
10. 5-HT6 receptor [HTR6] (antagonist; pKi 5.6; human; PMID 8522988)
11. 5-HT6 receptor [Htr6] (antagonist, inverse agonist; pKi 6.0-6.4; rat; PMID 8997630, 7908055)
12. 5-HT7 receptor [HTR7] (antagonist, inverse agonist; pKi 8.3-8.7; human; PMID 15821958, 9720804)
13. 5-HT7 receptor [Htr7] (antagonist, inverse agonist; pKd 8.9-9.0; rat; PMID 8997630, 7908055)
14. α1A-adrenoceptor [ADRA1A] (antagonist; pKi 8.4-8.7; human; PMID 11459121, 32608144)
15. α1B-adrenoceptor [ADRA1B] (antagonist; pKi 7.8-8.0; human; PMID 11459121, 32608144)
16. α1D-adrenoceptor [ADRA1D] (antagonist; pKi 7.4; human; PMID 11459121)
17. α2A-adrenoceptor [ADRA2A] (antagonist; pKi 7.3; human; PMID 35224877)
18. D2 receptor [DRD2] (antagonist; pKi 9.4; human; PMID 9430133)
19. D3 receptor [DRD3] (antagonist; pKi 7.0; human; PMID 7473180)
20. H1 receptor [HRH1] (antagonist; pKi 7.6-7.8; human; PMID 8935801, 12629531)